MNXR130492: reaction in the MetaNetX namespace

Reaction: ((STAT1_activated)(STAT1_activated)) + Phosphatase = ((STAT1_activated)(STAT1_activated)(PP))
Not balanced or not checked.

The same reaction in each source database:
- SABIO-RK 11414: ((STAT1_activated)(STAT1_activated)) + Phosphatase = ((STAT1_activated)(STAT1_activated)(PP))
